StrB, Radical SAM enzyme (MITE MITE0000439; uniprot UPI0000E5643D, genpept ABJ66529.1)

Organism: Streptococcus thermophilus LMD-9
Cluster: Streptide (MIBiG BGC0001209)
Cofactors: SAM, FeS
StrB installs the Lys-to-Trp crosslink in the biosynthesis of streptide

Reaction 1: biaryl bond formation, cyclization. StrB installs the Lys-to-Trp crosslink through a C-C bond between the Cβ of Lys and the aromatic C7 of Trp
  CSCC[C@H](NC(=O)[C@H](CO)NC(=O)[C@H](CO)NC(=O)[C@H](CO)NC(=O)[C@H](CCC(=O)O)NC(=O)[C@H](CC(C)C)NC(=O)[C@@H](NC(=O)[C@H](CCCCN)NC(=O)[C@H](CCC(=O)O)NC(=O)[C@H](CC(C)C)NC(=O)[C@H](CCC(=O)O)NC(=O)[C@H](CCCCN)NC(=O)[C@H](CO)NC(=O)[C@@H](N)CCSC)C(C)C)C(=O)N[C@@H](C)C(=O)N[C@@H](CCCCN)C(=O)NCC(=O)N[C@@H](CC(=O)O)C(=O)NCC(=O)N[C@@H](Cc1c[nH]c2ccccc12)C(=O)N[C@@H](CCCCN)C(=O)N[C@H](C(=O)N[C@@H](CCSC)C(=O)N[C@@H](C)C(=O)N[C@@H](CCCCN)C(=O)NCC(=O)N[C@@H](CC(=O)O)C(=O)NCC(=O)N[C@@H](Cc1c[nH]c2ccccc12)C(=O)N[C@@H](CCC(=O)O)C(=O)O)C(C)C => CSCC[C@H](NC(=O)[C@H](CO)NC(=O)[C@H](CO)NC(=O)[C@H](CO)NC(=O)[C@H](CCC(=O)O)NC(=O)[C@H](CC(C)C)NC(=O)[C@@H](NC(=O)[C@H](CCCCN)NC(=O)[C@H](CCC(=O)O)NC(=O)[C@H](CC(C)C)NC(=O)[C@H](CCC(=O)O)NC(=O)[C@H](CCCCN)NC(=O)[C@H](CO)NC(=O)[C@@H](N)CCSC)C(C)C)C(=O)N[C@@H](C)C(=O)N[C@@H]1C(=O)NCC(=O)N[C@@H](CC(=O)O)C(=O)NCC(=O)N[C@H](C(=O)N[C@@H](CCCCN)C(=O)N[C@H](C(=O)N[C@@H](CCSC)C(=O)N[C@@H](C)C(=O)N[C@@H](CCCCN)C(=O)NCC(=O)N[C@@H](CC(=O)O)C(=O)NCC(=O)N[C@@H](Cc2c[nH]c3ccccc23)C(=O)N[C@@H](CCC(=O)O)C(=O)O)C(C)C)Cc2c[nH]c3c(cccc23)C1CCCN (The strA product, 30mer precursor peptide is acted upon by StrB to install the Lys-to-Trp crosslink. The cross-linked product is then further processed likely involving StrC and proteases, to give the final 9-mer cyclic streptide.) [intermediate]
  reaction SMARTS: [#6:1]-[#16:2]-[#6:3]-[#6:4]\[#6@@:5](-[#6:107](-[#7:109]-[#6@:110](-[#6:112](-[#7:114]\[#6@:115](-[#6:121](-[#7:123]-[#6:124]-[#6:125](-[#7:127]/[#6@:128](-[#6:133](-[#7:135]-[#6:136]-[#6:137](-[#7:139]\[#6@:140](-[#6:151](-[#7:153]\[#6@:154](-[#6:160](-[#7:162]/[#6@@:163](-[#6:228](-[#6:230])-[#6:229])-[#6:164](-[#7:166]\[#6@:167](-[#6:172](-[#7:174]-[#6@:175](-[#6:177](-[#7:179]\[#6@:180](-[#6:186](-[#7:188]-[#6:189]-[#6:190](-[#7:192]\[#6@:193](-[#6:198](-[#7:200]-[#6:201]-[#6:202](-[#7:204]\[#6@:205](-[#6:216](-[#7:218]\[#6@:219](-[#6:225](-[#8:227])=[#8:226])-[#6:220]-[#6:221]-[#6:222](-[#8:224])=[#8:223])=[#8:217])-[#6:206]-[#6:207]1:[#6:215]2:[#6:210](:[#6:211]:[#6:212]:[#6:213]:[#6:214]:2):[#7:209]:[#6:208]:1)=[#8:203])=[#8:199])-[#6:194]-[#6:195](-[#8:197])=[#8:196])=[#8:191])=[#8:187])-[#6:181]-[#6:182]-[#6:183]-[#6:184]-[#7:185])=[#8:178])/[#6:176])=[#8:173])-[#6:168]-[#6:169]-[#16:170]-[#6:171])=[#8:165])=[#8:161])-[#6:155]-[#6:156]-[#6:157]-[#6:158]-[#7:159])=[#8:152])-[#6:141]-[#6:142]1:[#6:150]2:[#6:145](:[#6:146]:[#6:147]:[#6:148]:[#6:149]:2):[#7:144]:[#6:143]:1)=[#8:138])=[#8:134])-[#6:129]-[#6:130](-[#8:132])=[#8:131])=[#8:126])=[#8:122])-[#6:116]-[#6:117]-[#6:118]-[#6:119]-[#7:120])=[#8:113])/[#6:111])=[#8:108])-[#7:6]-[#6:7](/[#6@@:9](-[#7:12]-[#6:13](\[#6@@:15](-[#7:18]-[#6:19](/[#6@@:21](-[#7:24]-[#6:25](\[#6@@:27](-[#7:33]-[#6:34](/[#6@@:36](-[#7:41]-[#6:42](\[#6@:44](-[#6:104](-[#6:106])-[#6:105])-[#7:45]-[#6:46](/[#6@@:48](-[#7:54]-[#6:55](\[#6@@:57](-[#7:63]-[#6:64](/[#6@@:66](-[#7:71]-[#6:72](\[#6@@:74](-[#7:80]-[#6:81](/[#6@@:83](-[#7:89]-[#6:90](\[#6@@:92](-[#7:95]-[#6:96](-[#6@:98](-[#6:100]-[#6:101]-[#16:102]-[#6:103])\[#7:99])=[#8:97])-[#6:93]-[#8:94])=[#8:91])-[#6:84]-[#6:85]-[#6:86]-[#6:87]-[#7:88])=[#8:82])-[#6:75]-[#6:76]-[#6:77](-[#8:79])=[#8:78])=[#8:73])-[#6:67]-[#6:68](-[#6:70])-[#6:69])=[#8:65])-[#6:58]-[#6:59]-[#6:60](-[#8:62])=[#8:61])=[#8:56])-[#6:49]-[#6:50]-[#6:51]-[#6:52]-[#7:53])=[#8:47])=[#8:43])-[#6:37]-[#6:38](-[#6:40])-[#6:39])=[#8:35])-[#6:28]-[#6:29]-[#6:30](-[#8:32])=[#8:31])=[#8:26])-[#6:22]-[#8:23])=[#8:20])-[#6:16]-[#8:17])=[#8:14])-[#6:10]-[#8:11])=[#8:8]>>[#6:1]-[#16:2]-[#6:3]-[#6:4]\[#6@@:5](-[#6:107](-[#7:109]-[#6@:110](-[#6:112](-[#7:114]\[#6@@:115]1-[#6:121](-[#7:123]-[#6:124]-[#6:125](-[#7:127]/[#6@:128](-[#6:133](-[#7:135]-[#6:136]-[#6:137](-[#7:139]\[#6@:140](-[#6:151](-[#7:153]\[#6@:154](-[#6:160](-[#7:162]/[#6@@:163](-[#6:228](-[#6:230])-[#6:229])-[#6:164](-[#7:166]\[#6@:167](-[#6:172](-[#7:174]-[#6@:175](-[#6:177](-[#7:179]\[#6@:180](-[#6:186](-[#7:188]-[#6:189]-[#6:190](-[#7:192]\[#6@:193](-[#6:198](-[#7:200]-[#6:201]-[#6:202](-[#7:204]\[#6@:205](-[#6:216](-[#7:218]\[#6@:219](-[#6:225](-[#8:227])=[#8:226])-[#6:220]-[#6:221]-[#6:222](-[#8:224])=[#8:223])=[#8:217])-[#6:206]-[#6:207]2:[#6:215]3:[#6:210](:[#6:211]:[#6:212]:[#6:213]:[#6:214]:3):[#7:209]:[#6:208]:2)=[#8:203])=[#8:199])-[#6:194]-[#6:195](-[#8:197])=[#8:196])=[#8:191])=[#8:187])-[#6:181]-[#6:182]-[#6:183]-[#6:184]-[#7:185])=[#8:178])/[#6:176])=[#8:173])-[#6:168]-[#6:169]-[#16:170]-[#6:171])=[#8:165])=[#8:161])-[#6:155]-[#6:156]-[#6:157]-[#6:158]-[#7:159])=[#8:152])-[#6:141]-[#6:142]2:[#6:150]3:[#6:145](:[#6:146](-[#6:116]-1-[#6:117]-[#6:118]-[#6:119]-[#7:120]):[#6:147]:[#6:148]:[#6:149]:3):[#7:144]:[#6:143]:2)=[#8:138])=[#8:134])-[#6:129]-[#6:130](-[#8:132])=[#8:131])=[#8:126])=[#8:122])=[#8:113])/[#6:111])=[#8:108])-[#7:6]-[#6:7](/[#6@@:9](-[#7:12]-[#6:13](\[#6@@:15](-[#7:18]-[#6:19](/[#6@@:21](-[#7:24]-[#6:25](\[#6@@:27](-[#7:33]-[#6:34](/[#6@@:36](-[#7:41]-[#6:42](\[#6@:44](-[#6:104](-[#6:105])-[#6:106])-[#7:45]-[#6:46](/[#6@@:48](-[#7:54]-[#6:55](\[#6@@:57](-[#7:63]-[#6:64](/[#6@@:66](-[#7:71]-[#6:72](\[#6@@:74](-[#7:80]-[#6:81](/[#6@@:83](-[#7:89]-[#6:90](\[#6@@:92](-[#7:95]-[#6:96](-[#6@:98](-[#6:100]-[#6:101]-[#16:102]-[#6:103])\[#7:99])=[#8:97])-[#6:93]-[#8:94])=[#8:91])-[#6:84]-[#6:85]-[#6:86]-[#6:87]-[#7:88])=[#8:82])-[#6:75]-[#6:76]-[#6:77](-[#8:79])=[#8:78])=[#8:73])-[#6:67]-[#6:68](-[#6:69])-[#6:70])=[#8:65])-[#6:58]-[#6:59]-[#6:60](-[#8:62])=[#8:61])=[#8:56])-[#6:49]-[#6:50]-[#6:51]-[#6:52]-[#7:53])=[#8:47])=[#8:43])-[#6:37]-[#6:38](-[#6:40])-[#6:39])=[#8:35])-[#6:28]-[#6:29]-[#6:30](-[#8:32])=[#8:31])=[#8:26])-[#6:22]-[#8:23])=[#8:20])-[#6:16]-[#8:17])=[#8:14])-[#6:10]-[#8:11])=[#8:8]
  evidence: Heterologous expression, In vitro assay, Knock-out studies, Site-directed mutagenesis; doi:10.1038/nchem.2237

References: doi:10.1038/nchem.2237